Organism: Saccharomyces cerevisiae S288C
Source: YHTP2008, clusters from affinity purification and mass spectrometry

Subunits:
COP1
GLO3
RET2
RET3
SEC21
SEC26
SEC27
SEC28

Related known complex: COPI

Complex: High-throughput cluster 34